Tricarboxylic acid cycle in Beutenbergia cavernae (strain ATCC BAA-8 / DSM 12333 / CCUG 43141 / JCM 11478 / NBRC 16432 / NCIMB 13614 / HKI 0122)

Class: Carbohydrate metabolism

Sub-pathway: succinate from succinyl-CoA (ligase route)
Step 1 of 1: Succinate--CoA ligase [ADP-forming] subunit beta, gene sucC (Bcav_3017), UniProt C5BZT2, EC 6.2.1.5
  succinyl-CoA + ADP + phosphate => succinate + ATP + CoA [RHEA:17661]
  succinyl-CoA + GDP + phosphate => GTP + succinate + CoA [RHEA:22120]
  Cofactors: Mg(2+)
  Function: Succinyl-CoA synthetase functions in the citric acid cycle (TCA), coupling the hydrolysis of succinyl-CoA to the synthesis of either ATP or GTP and thus represents the only step of substrate-level phosphorylation in the TCA. The beta subunit provides nucleotide specificity of the enzyme and binds the substrate succinate, while the binding sites for coenzyme A and phosphate are found in the alpha subunit.
  Evidence for the pathway: by sequence model
